MNXR165229: alpha-(1->2) branching sucrase

Reaction: sucrose + a (1->6)-alpha-D-glucan = D-fructose + a (1->6)-alpha-D-glucan with an alpha-(1->2)-branch
Mass and charge balanced.
Compounds:
- sucrose (MNXM1104180; chebi:17992), C12H22O11, charge 0, SMILES OC[C@H]1O[C@@](CO)(O[C@H]2O[C@H](CO)[C@@H](O)[C@H](O)[C@H]2O)[C@@H](O)[C@@H]1O
- a (1->6)-alpha-D-glucan (MNXM6038; metacycM:1-6-alpha-D-glucan), C24H40O21*2, charge 0, SMILES [*]OC[C@H]1O[C@H](OC[C@H]2O[C@H](OC[C@H]3O[C@H](OC[C@H]4O[C@H](O[*])[C@H](O)[C@@H](O)[C@@H]4O)[C@H](O)[C@@H](O)[C@@H]3O)[C@H](O)[C@@H](O)[C@@H]2O)[C@H](O)[C@@H](O)[C@@H]1O
- D-fructose (MNXM1363862; chebi:37721), C6H12O6, charge 0, SMILES OC[C@H]1OC(O)(CO)[C@@H](O)[C@@H]1O
- a (1->6)-alpha-D-glucan with an alpha-(1->2)-branch (MNXM744080; metacycM:a-1-6-D-glucan-with-a-1-2-branch), C30H50O26*2, charge 0, SMILES [*]OC[C@H]1O[C@H](OC[C@H]2O[C@H](OC[C@H]3O[C@H](OC[C@H]4O[C@H](O[*])[C@H](O)[C@@H](O)[C@@H]4O)[C@H](O[C@H]4O[C@H](CO)[C@@H](O)[C@H](O)[C@H]4O)[C@@H](O)[C@@H]3O)[C@H](O)[C@@H](O)[C@@H]2O)[C@H](O)[C@@H](O)[C@@H]1O
EC numbers: 2.4.1.373 (alpha-(1->2) branching sucrase)

The same reaction in each source database:
- MetaCyc RXN-21032: sucrose + a (1->6)-alpha-D-glucan => D-fructofuranose + a (1->6)-alpha-D-glucan with an alpha-(1->2)-branch
